A KEGG ortholog group

Pathways
* Amoebiasis (map05146)

This ortholog is galactose-inhibitable lectin intermediate subunit.
KEGG ortholog K13972
Symbol: IGL

References
* Cheng XJ et al. Intermediate subunit of the Gal/GalNAc lectin of Entamoeba histolytica is a member of a gene family containing multiple CXXC sequence motifs. Infect Immun 69:5892-8 (2001) doi:10.1128/IAI.69.9.5892-5898.2001
